Category: slc4
Organism: Homo sapiens
Source: Surfaceome, functional category of intercellular communication
Parent category: transporter

Members (6):
- SLC4A1, SLC4A10, SLC4A4, SLC4A5, SLC4A7, SLC4A8